Target: ICE2
Organism: Homo sapiens
Identifier: Q659A1
Protein name: Little elongation complex subunit 2

Regulation collected from pathway and interaction resources:
ATM (Serine-protein kinase ATM) acts on ICE2 [SPIKE; PMID 17525332]
AR (Androgen receptor) regulates transcription of ICE2 [HTRIdb; PMID 20610535]
FOXP3 (Forkhead box protein P3) regulates transcription of ICE2 [HTRIdb; PMID 20554955]
Binding partners, no direction known: ELL [HINT, IntAct; PMID 21729782, 22195968]

Intercellular roles and location: intracellular